GPKOW: innate immunity interactions
Curated in InnateDB. Organism: Homo sapiens.

APP interacts with GPKOW (physical association). protein array, PMID 21832049
TRIM23 interacts with GPKOW (physical association). two hybrid, PMID 25416956